Pathway figure: NO-induced proliferation in HNSCC cells
Paper: Nitric oxide has diverse effects on head and neck cancer cell proliferation and glycolysis. Paopanga Kokilakanit, et al. Biomed Rep. 2024 Jul;21(1). PMC11168032, F7
Text mining of the figure suggests these Homo sapiens genes: SLC2A2, SLC2A1, PFKL, PFKM, PFKP, SLC2A3, SLC2A4, EGFR, AKT1, AKT2, AKT3, MAPK1, MAPK3, MAPK11, MAPK12, MAPK13, MAPK14, MAPK8, MAPK9, MAPK10, LDHA, LDHB, LDHC

Caption: Proposed mechanism of NO-induced proliferation in HNSCC cells. NO promotes proliferation via glycolysis and non-glycolysis mechanisms in HNSCC cell lines. NO induces HN18 cell proliferation by upregulating GLUT1 and 2 gene expression and increasing HK activity and lactate amount. NO increases GLUT2, GLUT3 and GLUT4 gene expression in HN17 and HN30 cells. The crosstalk between the EGFR signaling pathway and glycolysis may contribute to cell proliferation. Dashed lines indicate hypothesized mechanism. HK, hexokinase; PFK, phosphofructokinase; LDH, lactate dehydrogenase; EGFR, epidermal growth factor receptor; PI3K, phosphatidylinositol 3-kinase; HNSCC, head and neck squamous cell carcinoma; GLUT, glucose transporter
